Curated chemical-gene interactions, Comparative Toxicogenomics Database
Organism: Salvelinus alpinus

The compound results in increased expression of protein:
- CYP1A (PMID 16537658)

Compound: Chlorodiphenyl (54% Chlorine) (MeSH D020111)
